OSGEP (Homo sapiens): relations recorded in Comparative Toxicogenomics Database
Gene-to-gene relations here were derived automatically, often by joining two papers through a shared chemical. They need not mean that one gene acts on the other.

OSGEP has its expression controlled by INS [PMID 28628672].
OSGEP has its state changed by AQP7 [PMID 11972053, 32406909]; AQP9 [PMID 11972053, 19341753, 32406909]; AS3MT [PMID 28537708, 32406909]; CTSL [PMID 23968587, 32406909]; GSTO1 [PMID 16930657, 32406909]; PNP [PMID 12928150, 19248796, 32406909]; SLCO1B1 [PMID 16479312, 32406909].
OSGEP is affected by (-)-epigallocatechin 3-gallate [PMID 22079256]; 2,2',4,4'-Tetrabromodiphenyl ether [PMID 31675489]; 2,4-dibromophenyl 2,4,6-tribromophenyl ether [PMID 31675489]; 3-isobutyl-1-methyl-7H-xanthine [PMID 28628672]; Arsenic [PMID 25304211]; Resveratrol [PMID 23557933]; Selenium [PMID 19244175]; aristolochic acid A [PMID 33212167]; arsenite(3-) [PMID 32406909]; atrazine [PMID 22378314]; bisphenol A [PMID 25047013, 28628672, 29275510, 31675489, 34947998]; butan-1-ol [PMID 29432896]; cadmium atom [PMID 35301059]; copper(II) sulfate [PMID 19549813]; crocidolite asbestos [PMID 29523930]; decabromodiphenyl ether [PMID 31675489]; dexamethasone [PMID 28628672]; indometacin [PMID 28628672]; ivermectin [PMID 32959892]; potassium chromate [PMID 22079256]; temozolomide [PMID 31758290]; valproic acid [PMID 23179753].
OSGEP is in a complex with G3BP1.